# 24-methylenesterol C-methyltransferase 2 (SMT2, UniProt Q39227)

Organism: Arabidopsis thaliana
EC: 2.1.1.143

## Reactions catalysed
S-Adenosylmethionine + 24-Methylenelophenol => S-Adenosylhomocysteine + 24-Ethylidenelophenol

## Function
Catalyzes the methyl transfer from S-adenosyl-methionine to the methylene group of 24-methylene lophenol to form 24-ethylidene lophenol.